MNXR154860: Betaine Transport by Bgt

Reaction: Na(+) [side 1] + glycine betaine [side 1] + chloride [side 1] = Na(+) [side 2] + glycine betaine [side 2] + chloride [side 2]
Mass and charge balanced. Transport between compartments.
Compounds:
- Na(+) (MNXM27; chebi:29101), Na, charge 1, SMILES [Na+]
- glycine betaine (MNXM289; chebi:17750), C5H11NO2, charge 0, SMILES C[N+](C)(C)CC(=O)[O-]
- chloride (MNXM735978; chebi:17996), Cl, charge -1, SMILES [Cl-]

The same reaction in each source database:
- BiGG BETBGTtc (Betaine Transport by Bgt): Chloride [cytosol] + Glycine betaine [cytosol] + Sodium [cytosol] = Chloride [extracellular] + Glycine betaine [extracellular] + Sodium [extracellular]
- VMH BETBGTtc: Sodium [extracellular] + Chloride [extracellular] + glycine betaine [extracellular] => Sodium [cytosol] + glycine betaine [cytosol] + Chloride [cytosol]
